A mathematical model

Compartments: MitoticCell; Cell; PM

Species
- addition_1uM_ImpB_5_Cell [Cell]: initial 0
- addition_1uM_ImpB_2_Cell [Cell]: initial 0
- impX_Cell [Cell]: initial 5
- impX_RanGTP_Cell [Cell]: initial 1e-09
- ImpX_RanGTP_BP1_Cell [Cell]: initial 1e-09
- Ran_GTP_Cell [Cell]: initial 3
- Ran_GDP_Cell [Cell]: initial 3
- BP1_Cell [Cell]: initial 2
- RCC1_Cell [Cell]: initial 1.5
- BP1_RanGTP_Cell [Cell]: initial 1e-09
- RCC1_RanGTP_Cell [Cell]: initial 1e-09
- RCC1_RanGDP_Cell [Cell]: initial 1e-09
- RCC1_Ran_Cell [Cell]: initial 1e-09
- GDP_Cell [Cell]: initial 1.6
- GTP_Cell [Cell]: initial 470
- RanGAP_Cell [Cell]: initial 0.4
- impB_Cell [Cell]: initial 3
- CargoBet_ImpB_Cell [Cell]: initial 1e-09
- CargoB_Temp_Cell [Cell]: initial 1e-09
- addition_1uM_ImpB_1_Cell [Cell]: initial 0
- ImpB_BP1_RanGTP_Cell [Cell]: initial 1e-09
- ImpB_RanGTP_Cell [Cell]: initial 1e-09
- Rango_Cell [Cell]: initial 2
- Rango_ImpB_Cell [Cell]: initial 1e-09
- RangoImpbTemp_Cell [Cell]: initial 1e-09
- NTF2_RanGDP_Cell [Cell]: initial 1e-09
- NTF2_Cell [Cell]: initial 0.6
- addition_1uM_ImpB_3_Cell [Cell]: initial 0
- addition_1uM_ImpB_4_Cell [Cell]: initial 0
- CargoBet_Cell [Cell]: initial 8

Reactions
1. RCC1_RanGDP_binding: RCC1_Cell [Cell] + Ran_GDP_Cell [Cell] <=> RCC1_RanGDP_Cell [Cell]
   rate = (((Kf * RCC1_Cell) * Ran_GDP_Cell) - (Kr * RCC1_RanGDP_Cell))
   with Kf = 74 s-1.uM-1, Kr = 55 s-1
   in Cell
2. GAPcatal_hydrolysis_RanGTPImpB: ImpB_BP1_RanGTP_Cell [Cell] <=> impB_Cell [Cell] + Ran_GDP_Cell [Cell] + BP1_Cell [Cell]
   modifier: RanGAP_Cell [Cell]
   rate = ((Vmax * ImpB_BP1_RanGTP_Cell) / (Km + ImpB_BP1_RanGTP_Cell))
   with Km = 0.43 uM, Vmax = (RanGAP_Kat * RanGAP_Cell) uM.s-1, RanGAP_Kat = 6 s-1
   in Cell
3. Rango_ImpBind_2.step: RangoImpbTemp_Cell [Cell] <=> Rango_ImpB_Cell [Cell]
   rate = ((Kf * RangoImpbTemp_Cell) - (Kr * Rango_ImpB_Cell))
   with Kf = 0.02 s-1, Kr = 0.002 s-1
   in Cell
4. addition_ImpB_4: addition_1uM_ImpB_4_Cell [Cell] <=> impB_Cell [Cell]
   rate = (kinjB * addition_1uM_ImpB_4_Cell * ((t > start) && (t < (start + tau))))
   with start = 4000 s, tau = 2 s, kinjB = 10 s-1
   in Cell
5. ImpB_RanBP1_binding: ImpB_RanGTP_Cell [Cell] + BP1_Cell [Cell] <=> ImpB_BP1_RanGTP_Cell [Cell]
   rate = (((Kf * ImpB_RanGTP_Cell) * BP1_Cell) - (Kr * ImpB_BP1_RanGTP_Cell))
   with Kf = 0.3 s-1.uM-1, Kr = 0.0004 s-1
   in Cell
6. CargoBet_ImpBind_2.step: CargoB_Temp_Cell [Cell] <=> CargoBet_ImpB_Cell [Cell]
   rate = ((Kf * CargoB_Temp_Cell) - (Kr * CargoBet_ImpB_Cell))
   with Kf = 0.0079 s-1, Kr = 0.0025 s-1
   in Cell
7. CargoBetImpBtemp_binding2Ran: Ran_GTP_Cell [Cell] + CargoB_Temp_Cell [Cell] <=> ImpB_RanGTP_Cell [Cell] + CargoBet_Cell [Cell]
   rate = (((Kf * Ran_GTP_Cell) * CargoB_Temp_Cell) - ((Kr * ImpB_RanGTP_Cell) * CargoBet_Cell))
   with Kf = 0.096 s-1.uM-1, Kr = 4.8e-12 s-1.uM-1
   in Cell
8. RCC1Ran_GDP_release: RCC1_RanGDP_Cell [Cell] <=> RCC1_Ran_Cell [Cell] + GDP_Cell [Cell]
   rate = ((Kf * RCC1_RanGDP_Cell) - ((Kr * RCC1_Ran_Cell) * GDP_Cell))
   with Kf = 21 s-1, Kr = 11 s-1.uM-1
   in Cell
9. RangoImpB_binding2RanGTP: Rango_ImpB_Cell [Cell] + Ran_GTP_Cell [Cell] <=> ImpB_RanGTP_Cell [Cell] + Rango_Cell [Cell]
   rate = (((Kf * Rango_ImpB_Cell) * Ran_GTP_Cell) - ((Kr * ImpB_RanGTP_Cell) * Rango_Cell))
   with Kf = 0.096 s-1.uM-1, Kr = 4.8e-12 s-1.uM-1
   in Cell
10. CargoBet_ImpBind_1.step: CargoBet_Cell [Cell] + impB_Cell [Cell] <=> CargoB_Temp_Cell [Cell]
   rate = (((Kf * CargoBet_Cell) * impB_Cell) - (Kr * CargoB_Temp_Cell))
   with Kf = 0.49 s-1.uM-1, Kr = 0.017 s-1
   in Cell
11. RCC1_RanGTP_release: RCC1_RanGTP_Cell [Cell] <=> Ran_GTP_Cell [Cell] + RCC1_Cell [Cell]
   rate = ((Kf * RCC1_RanGTP_Cell) - ((Kr * Ran_GTP_Cell) * RCC1_Cell))
   with Kf = 55 s-1, Kr = 100 s-1.uM-1
   in Cell
12. RCC1Ran_GTP_binding: RCC1_Ran_Cell [Cell] + GTP_Cell [Cell] <=> RCC1_RanGTP_Cell [Cell]
   rate = (((Kf * RCC1_Ran_Cell) * GTP_Cell) - (Kr * RCC1_RanGTP_Cell))
   with Kf = 0.6 s-1.uM-1, Kr = 19 s-1
   in Cell
13. RB1_RanGTP_binding: Ran_GTP_Cell [Cell] + BP1_Cell [Cell] <=> BP1_RanGTP_Cell [Cell]
   rate = (((Kf * Ran_GTP_Cell) * BP1_Cell) - (Kr * BP1_RanGTP_Cell))
   with Kf = 0.3 s-1.uM-1, Kr = 0.0004 s-1
   in Cell
14. ImpB_RanGTP_binding: impB_Cell [Cell] + Ran_GTP_Cell [Cell] <=> ImpB_RanGTP_Cell [Cell]
   rate = (((Kf * impB_Cell) * Ran_GTP_Cell) - (Kr * ImpB_RanGTP_Cell))
   with Kf = 0.096 s-1.uM-1, Kr = 4.8e-06 s-1
   in Cell
15. CargoBetImpBind_RanGTP_binding: CargoBet_ImpB_Cell [Cell] + Ran_GTP_Cell [Cell] <=> CargoBet_Cell [Cell] + ImpB_RanGTP_Cell [Cell]
   rate = (((Kf * CargoBet_ImpB_Cell) * Ran_GTP_Cell) - ((Kr * CargoBet_Cell) * ImpB_RanGTP_Cell))
   with Kf = 0.096 s-1.uM-1, Kr = 4.8e-12 s-1.uM-1
   in Cell
16. addition_ImpB_5: addition_1uM_ImpB_5_Cell [Cell] <=> impB_Cell [Cell]
   rate = (kinjB * addition_1uM_ImpB_5_Cell * ((t > start) && (t < (start + tau))))
   with start = 5000 s, tau = 2 s, kinjB = 10 s-1
   in Cell
17. ImpX_RanGTP_binding: impX_Cell [Cell] + Ran_GTP_Cell [Cell] <=> impX_RanGTP_Cell [Cell]
   rate = (((Kf * impX_Cell) * Ran_GTP_Cell) - (Kr * impX_RanGTP_Cell))
   with Kf = 0.096 s-1.uM-1, Kr = 4.8e-06 s-1
   in Cell
18. addition_ImpB_1: addition_1uM_ImpB_1_Cell [Cell] <=> impB_Cell [Cell]
   rate = (kinj * addition_1uM_ImpB_1_Cell * ((t > start) && (t < (start + tau))))
   with kinj = 10 s-1, start = 1000 s, tau = 2 s
   in Cell
19. GAPcatal_hydrolysis_RanGTPImpX: ImpX_RanGTP_BP1_Cell [Cell] <=> impX_Cell [Cell] + BP1_Cell [Cell] + Ran_GDP_Cell [Cell]
   modifier: RanGAP_Cell [Cell]
   rate = ((Vmax * ImpX_RanGTP_BP1_Cell) / (Km + ImpX_RanGTP_BP1_Cell))
   with Km = 0.43 uM, Vmax = (RanGAP_Kat3 * RanGAP_Cell) uM.s-1, RanGAP_Kat3 = 6 s-1
   in Cell
20. ImpXRanGTP_binding2BP1: impX_RanGTP_Cell [Cell] + BP1_Cell [Cell] <=> ImpX_RanGTP_BP1_Cell [Cell]
   rate = (((Kf * impX_RanGTP_Cell) * BP1_Cell) - (Kr * ImpX_RanGTP_BP1_Cell))
   with Kf = 0.3 s-1.uM-1, Kr = 0.0004 s-1
   in Cell
21. RangoImpBtemp_binding2RanGTP: RangoImpbTemp_Cell [Cell] + Ran_GTP_Cell [Cell] <=> Rango_Cell [Cell] + ImpB_RanGTP_Cell [Cell]
   rate = (((Kf * RangoImpbTemp_Cell) * Ran_GTP_Cell) - ((Kr * Rango_Cell) * ImpB_RanGTP_Cell))
   with Kf = 0.096 s-1.uM-1, Kr = 4.8e-12 s-1.uM-1
   in Cell
22. GAPcatal_hydrolysis_RanGTP_BP1: BP1_RanGTP_Cell [Cell] <=> Ran_GDP_Cell [Cell] + BP1_Cell [Cell]
   modifier: RanGAP_Cell [Cell]
   rate = ((Vmax * BP1_RanGTP_Cell) / (Km + BP1_RanGTP_Cell))
   with Km = 0.1 uM, Vmax = (RanGAPCell_Kcat * RanGAP_Cell) uM.s-1, RanGAPCell_Kcat = 21.2 s-1
   in Cell
23. Rango_ImpBind_1.step: impB_Cell [Cell] + Rango_Cell [Cell] <=> RangoImpbTemp_Cell [Cell]
   rate = (((Kf * impB_Cell) * Rango_Cell) - (Kr * RangoImpbTemp_Cell))
   with Kf = 0.5 s-1.uM-1, Kr = 0.01 s-1
   in Cell
24. addition_ImpB_2: addition_1uM_ImpB_2_Cell [Cell] <=> impB_Cell [Cell]
   rate = (kinjB * addition_1uM_ImpB_2_Cell * ((t > start) && (t < (start + tau))))
   with start = 2000 s, tau = 2 s, kinjB = 10 s-1
   in Cell
25. addition_ImpB_3: addition_1uM_ImpB_3_Cell [Cell] <=> impB_Cell [Cell]
   rate = (kinjB * addition_1uM_ImpB_3_Cell * ((t > start) && (t < (start + tau))))
   with start = 3000 s, tau = 2 s, kinjB = 10 s-1
   in Cell
26. GAPcatal_hydrolysis_RanGTP: Ran_GTP_Cell [Cell] <=> Ran_GDP_Cell [Cell]
   modifier: RanGAP_Cell [Cell]
   rate = ((Vmax * Ran_GTP_Cell) / (Km + Ran_GTP_Cell))
   with Km = 0.7 uM, Vmax = (RanGAPCell_Kcat1 * RanGAP_Cell) uM.s-1, RanGAPCell_Kcat1 = 20.1 s-1
   in Cell
27. NTF_RanGDP_binding: NTF2_Cell [Cell] + Ran_GDP_Cell [Cell] <=> NTF2_RanGDP_Cell [Cell]
   rate = (((Kf * NTF2_Cell) * Ran_GDP_Cell) - (Kr * NTF2_RanGDP_Cell))
   with Kf = 10 s-1.uM-1, Kr = 1 s-1
   in Cell
28. RCC1_NTF2_Ran_Exchange: NTF2_RanGDP_Cell [Cell] + RCC1_Cell [Cell] <=> RCC1_RanGDP_Cell [Cell] + NTF2_Cell [Cell]
   rate = (((Kf * NTF2_RanGDP_Cell) * RCC1_Cell) - ((Kr * RCC1_RanGDP_Cell) * NTF2_Cell))
   with Kf = 74 s-1.uM-1, Kr = 5.5e-11 s-1.uM-1
   in Cell

This is MitoticExtract_added_ImportinB (Virtual Cell model, repository virtualcell/vcdb).



cloned from 'MitoticExtract_added_ImportinB' owned by user Pralle
MitoticExtract_added_ImportinB models the addition of exogenous Importin B to the mitotic extract
1) the equilibrium is simulated
2) sequentially 5 additions of 1uM ImportinB are modeled